Organism: Rhizobium etli (strain ATCC 51251 / DSM 11541 / JCM 21823 / NBRC 15573 / CFN 42)

Member: 7-cyano-7-deazaguanine synthase, gene queC (RHE_CH03711), UniProt Q2K3X0, EC 6.3.4.20
  7-carboxy-7-carbaguanine + NH4(+) + 2 ATP => 7-cyano-7-carbaguanine + 2 AMP + 2 diphosphate + 2 H(+) [RHEA:27982]
  7-carboxy-7-carbaguanine + ATP + H(+) => 7-carboxyadenylyl-7-carbaguanine + diphosphate [RHEA:85175]
  7-carboxyadenylyl-7-carbaguanine + NH4(+) => 7-amido-7-carbaguanine + AMP + 2 H(+) [RHEA:85179]
  7-amido-7-carbaguanine + ATP => 7-iminomethyladenylyl-7-carbaguanine + diphosphate [RHEA:85183]
  7-iminomethyladenylyl-7-carbaguanine => 7-cyano-7-carbaguanine + AMP + H(+) [RHEA:85187]
  Cofactors: Zn(2+)
  Evidence for the pathway: by sequence model

Pathway: 7-cyano-7-deazaguanine biosynthesis (purine metabolism) in Rhizobium etli (strain ATCC 51251 / DSM 11541 / JCM 21823 / NBRC 15573 / CFN 42).
